Phytoene biosynthesis in Phaffia rhodozyma (Yeast) (Xanthophyllomyces dendrorhous)

Class: Carotenoid biosynthesis

Sub-pathway: all-trans-phytoene from geranylgeranyl diphosphate
Step 1 of 1: Bifunctional lycopene cyclase/phytoene synthase, gene crtYB, UniProt Q7Z859, EC 5.5.1.19, 2.5.1.32
  all-trans-lycopene = gamma-carotene [RHEA:32219] PMID:10589832
  gamma-carotene = all-trans-beta-carotene [RHEA:32239] PMID:10589832
  2 (2E,6E,10E)-geranylgeranyl diphosphate => 15-cis-phytoene + 2 diphosphate [RHEA:34475] PMID:10589832
  2 (2E,6E,10E)-geranylgeranyl diphosphate => (1R,2R,3R)-prephytoene diphosphate + diphosphate [RHEA:22296] PMID:10589832
  (1R,2R,3R)-prephytoene diphosphate => 15-cis-phytoene + diphosphate [RHEA:34479] PMID:10589832
  Location: Membrane; Multi-pass membrane protein
  Evidence for the pathway: experimental (PMID:10589832)
